Regulon: SCO4025 regulon
Organism: Streptomyces coelicolor A3(2)
Source: Abasy Atlas

Targets (2):
- SCO4024, integral membrane efflux protein: weak evidence
- SCO4025, tetR family transcriptional regulatory protein: weak evidence
